# apigenin
Type: chemical
Organism: Homo sapiens
Identifier: CHEBI:18388

Targets:
- apigenin (chemical) down-regulates CYP2C9 by chemical inhibition. Other